3-O-{beta-D-Xyl-(1->3)-[beta-D-Gal-(1->2)]-beta-D-GlcA}-quillaic acid beta-D-Fuc ester + UDP-beta-L-rhamnose = 3-O-{beta-D-Xyl-(1->3)-[beta-D-Gal-(1->2)]-beta-D-GlcA}-quillaic acid alpha-L-Rha-(1->2)-beta-D-Fuc ester + UDP + H(+)
Rhea reaction RHEA:85051

Left side:
- 3-O-{beta-D-Xyl-(1->3)-[beta-D-Gal-(1->2)]-beta-D-GlcA}-quillaic acid beta-D-Fuc ester [3-O-{β-D-Xyl-(1→3)-[β-D-Gal-(1→2)]-β-D-GlcA}-quillaic acid β-D-Fuc ester(1−)]: CHEBI:234170; formula C53H81O24, charge -1; SMILES C[C@H]1O[C@@H](OC(=O)[C@]23CCC(C)(C)C[C@H]2C2=CC[C@@H]4[C@@]5(C)CC[C@H](O[C@@H]6O[C@H](C(=O)[O-])[C@@H](O)[C@H](O[C@@H]7OC[C@@H](O)[C@H](O)[C@H]7O)[C@H]6O[C@@H]6O[C@H](CO)[C@H](O)[C@H](O)[C@H]6O)[C@@](C)(C=O)[C@@H]5CC[C@@]4(C)[C@]2(C)C[C@H]3O)[C@H](O)[C@@H](O)[C@H]1O
- UDP-beta-L-rhamnose [UDP-β-L-rhamnose(2−)]: CHEBI:83836; formula C15H22N2O16P2, charge -2; SMILES C[C@@H]1O[C@H](OP(=O)([O-])OP(=O)([O-])OC[C@H]2O[C@@H](n3ccc(=O)[nH]c3=O)[C@H](O)[C@@H]2O)[C@H](O)[C@H](O)[C@H]1O
Right side:
- 3-O-{beta-D-Xyl-(1->3)-[beta-D-Gal-(1->2)]-beta-D-GlcA}-quillaic acid alpha-L-Rha-(1->2)-beta-D-Fuc ester [3-O-{β-D-Xyl-(1→3)-[β-D-Gal-(1→2)]-β-D-GlcA}-quillaic acid α-L-Rha-(1→2)-β-D-Fuc ester(1−)]: CHEBI:234168; formula C59H91O28, charge -1; SMILES C[C@@H]1O[C@@H](O[C@H]2[C@H](OC(=O)[C@]34CCC(C)(C)C[C@H]3C3=CC[C@@H]5[C@@]6(C)CC[C@H](O[C@@H]7O[C@H](C(=O)[O-])[C@@H](O)[C@H](O[C@@H]8OC[C@@H](O)[C@H](O)[C@H]8O)[C@H]7O[C@@H]7O[C@H](CO)[C@H](O)[C@H](O)[C@H]7O)[C@@](C)(C=O)[C@@H]6CC[C@@]5(C)[C@]3(C)C[C@H]4O)O[C@H](C)[C@H](O)[C@@H]2O)[C@H](O)[C@H](O)[C@H]1O
- UDP [UDP(3−)]: CHEBI:58223; formula C9H11N2O12P2, charge -3; SMILES O=c1ccn([C@@H]2O[C@H](COP(=O)([O-])OP(=O)([O-])[O-])[C@@H](O)[C@H]2O)c(=O)[nH]1
- H(+) [hydron]: CHEBI:15378; formula H, charge 1; SMILES [H+]
Reaction SMILES (left to right): [H][C@]12CC=C3[C@]4([H])CC(C)(C)CC[C@]4(C(=O)O[C@@H]4O[C@H](C)[C@H](O)[C@H](O)[C@H]4O)[C@H](O)C[C@@]3(C)[C@]1(C)CC[C@]1([H])[C@]2(C)CC[C@H](O[C@@H]2O[C@H](C(=O)[O-])[C@@H](O)[C@H](O[C@@H]3OC[C@@H](O)[C@H](O)[C@H]3O)[C@H]2O[C@@H]2O[C@H](CO)[C@H](O)[C@H](O)[C@H]2O)[C@@]1(C)C=O.C[C@@H]1O[C@H](OP(=O)([O-])OP(=O)([O-])OC[C@H]2O[C@@H](N3C=CC(=O)NC3=O)[C@H](O)[C@@H]2O)[C@H](O)[C@H](O)[C@H]1O>>[H][C@]12CC=C3[C@]4([H])CC(C)(C)CC[C@]4(C(=O)O[C@@H]4O[C@H](C)[C@H](O)[C@H](O)[C@H]4O[C@@H]4O[C@@H](C)[C@H](O)[C@@H](O)[C@H]4O)[C@H](O)C[C@@]3(C)[C@]1(C)CC[C@]1([H])[C@]2(C)CC[C@H](O[C@@H]2O[C@H](C(=O)[O-])[C@@H](O)[C@H](O[C@@H]3OC[C@@H](O)[C@H](O)[C@H]3O)[C@H]2O[C@@H]2O[C@H](CO)[C@H](O)[C@H](O)[C@H]2O)[C@@]1(C)C=O.O=C1C=CN([C@@H]2O[C@H](COP(=O)([O-])OP(=O)([O-])[O-])[C@@H](O)[C@H]2O)C(=O)N1.[H+]
Status: approved, chemically balanced.
Cross-references: KEGG R13157

Enzymes curated in Swiss-Prot (1 proteins, 1 organisms):
- Saponaria officinalis (Common soapwort) (Lychnis saponaria): UGT79T1, UDP-glucosyl transferase 79T1 (A0AAW1IQ05; physiological direction left-to-right; experimental; PMID:39043959)

Literature: PMID:36952412, PMID:39043959
